Organisms with evidence: Roseovarius nubinhibens ISM, Methanosarcina acetivorans, Methanocaldococcus jannaschii, Castellaniella denitrificans, Desulfonispora thiosulfatigenes, Paracoccus denitrificans, Rhodococcus opacus, Fructilactobacillus sanfranciscensis, Clostridium acetobutylicum, Escherichia coli str. K-12 substr. MG1655, Mycoplasmoides pneumoniae M129, Chlamydomonas reinhardtii, Thermotoga maritima, Salmonella enterica subsp. enterica serovar Typhimurium str. LT2, Clostridium kluyveri, Methanosarcina thermophila, Ruegeria pomeroyi DSS-3
Source: MetaCyc
The source copy stores no step order; order and directions below are inferred from shared metabolites.

Steps:
1. 3-sulfolactate + an oxidized unknown electron carrier => 3-sulfopyruvate + a reduced unknown electron carrier (EC 1.1.1.-)
   enzyme: sulfolactate dehydrogenase [Roseovarius nubinhibens], encoded by slcD (A3SN06); cofactors: FMN
2. H+ + 3-sulfopyruvate => sulfoacetaldehyde + CO2 (EC 4.1.1.79)
   enzyme: sulfopyruvate decarboxylase [Roseovarius nubinhibens], encoded by comE (A3SN10) + comD (A3SN11)
   enzyme: sulfopyruvate decarboxylase [Methanosarcina acetivorans], encoded by comDE (MA_3298); cofactors: thiamine diphosphate
   enzyme: sulfopyruvate decarboxylase [Methanocaldococcus jannaschii], encoded by comD (MJ0255.1) + comE (MJ0256); cofactors: thiamine diphosphate
3. sulfoacetaldehyde + phosphate => H+ + acetyl phosphate + sulfite (EC 2.3.3.15)
   enzyme: sulfoacetaldehyde acetyltransferase, gene not recorded (protein sulfoacetaldehyde acetyltransferase subunit); cofactors: thiamine diphosphate, Mg2+
   enzyme: sulfoacetaldehyde acetyltransferase, gene not recorded (protein sulfoacetaldehyde acetyltransferase subunit)
   enzyme: sulfoacetaldehyde acetyltransferase [Castellaniella denitrificans], encoded by xsc (Q84H44); cofactors: Mg2+, thiamine diphosphate
   enzyme: sulfoacetaldehyde acetyltransferase [Roseovarius nubinhibens], encoded by xsc (ISM_10690)
   enzyme: sulfoacetaldehyde acetyltransferase [Desulfonispora thiosulfatigenes], encoded by xsc (Q93PS3); located in cytosol
   enzyme: sulfoacetaldehyde acetyltransferase [Paracoccus denitrificans], encoded by xsc
   enzyme: sulfoacetaldehyde acetyltransferase [Rhodococcus opacus], encoded by xsc; located in cytosol
4. acetyl phosphate + coenzyme A <=> phosphate + acetyl-CoA (EC 2.3.1.8)
   enzyme: phosphotransacetylase [Lactobacillus sanfranciscensis], encoded by pta (Q9F1X6)
   enzyme: phosphotransacetylase [Clostridium acetobutylicum], encoded by pta (CA_C1742); activated by K+, ammonium; inhibited by Na+
   enzyme: phosphate acetyltransferase [Escherichia coli], encoded by pta (b2297); activated by phosphoenolpyruvate, pyruvate; inhibited by NADH (noncompetitive), pyruvate, NADPH (noncompetitive), phosphoenolpyruvate, ATP (noncompetitive), ADP (noncompetitive); located in cytosol
   enzyme: phosphotransacetylase, gene not recorded; cofactors: K+; inhibited by phosphate, Na+, sulfate, arsenate
   enzyme: phosphate acetyltransferase [Mycoplasma pneumoniae], encoded by pta (MPN_428); located in cytosol
   enzyme: phosphotransacetylase, gene not recorded
   enzyme: phosphate acetyltransferase [Paracoccus denitrificans], encoded by pta (P39197)
   enzyme: phosphate acetyltransferase, gene not recorded
   enzyme: phosphate acetyltransferase [Roseovarius nubinhibens], encoded by pta (A3SR26)
   enzyme: phosphate acetyltransferase [Escherichia coli], encoded by eutD (b2458); activated by pyruvate; located in cytosol
   enzyme: phosphate acetyltransferase [Chlamydomonas reinhardtii], encoded by PAT2 (A8IZZ9); located in chloroplast
   enzyme: phosphate acetyltransferase [Thermotoga maritima], encoded by pta (TM_1130); activated by Mg2+, ammonium chloride; inhibited by ammonium sulfate; located in cytosol
   enzyme: phosphate acetyltransferase [Salmonella enterica], encoded by pduL (STM2047)
   enzyme: phosphate acetyltransferase [Clostridium kluyveri], encoded by pta (A5N801)
   enzyme: phosphate acetyltransferase [Methanosarcina thermophila], encoded by pta; located in plasma membrane
5. 3-sulfopyruvate + L-glutamate <=> L-cysteate + 2-oxoglutarate (EC 2.6.1.1)
   enzyme: cysteate aminotransferase [Methanocaldococcus jannaschii], encoded by serC (MJ0959)
   enzyme: L-cysteate aminotransferase, gene not recorded
   enzyme: cysteate aminotransferase [Methanosarcina acetivorans], encoded by serC (MA_2304); cofactors: pyridoxal 5'-phosphate
   follows step 1
6. L-cysteate + H2O => sulfite + pyruvate + ammonium + H+ (EC 4.4.1.25)
   enzyme: L-cysteate sulfo-lyase [Roseovarius nubinhibens], encoded by cuyA (ISM_09626)
   enzyme: L-cysteate sulfo-lyase [Ruegeria pomeroyi], encoded by cuyA (SPOA0158); cofactors: pyridoxal 5'-phosphate

Genes (11): slcD, comE, comD, comDE, xsc, pta, eutD, PAT2, pduL, serC, cuyA

The pathway described above is: superpathway of sulfolactate degradation

Identifier: PWY-6641
Synonyms: bifurcated pathway of 3-sulfolactate degradation
Pathway class: Sulfolactate Degradation
Sub-pathways: sulfoacetaldehyde degradation I; sulfolactate degradation II; sulfolactate degradation III
Expected taxonomic range: Bacteria
